AKT1S1: pathway-derived functional interactions
Reactome functional interaction network. Organism: Homo sapiens.

AKT1S1 acts on [activation] RPS6KB1.
AKT1S1 acts on [catalysis] HSF1.
AKT1S1 acts on and is inhibited (-) by [activation, inhibition] FKBP1A.
AKT1S1 inhibits (-) [inhibition, same complex, shared input] YWHAB.
AKT1S1 is acted on by [activation, catalysis] AKT1.
AKT1S1 is acted on by [activation] AKT2.
AKT1S1 is functionally linked, without direction, to [activation, inhibition, same complex, same reaction, shared input] RHEB, RRAGA, RRAGB, RRAGC, RRAGD.
AKT1S1 is functionally linked, without direction, to [activation, inhibition] EIF4E, EIF4EBP1.
AKT1S1 is functionally linked, without direction, to [same complex, shared input] PML, SFN, YWHAE, YWHAG, YWHAH, YWHAQ, YWHAZ.
AKT1S1 is functionally linked, without direction, to [same complex] DEPTOR.
AKT1S1 is inhibited by (-) [inhibition, same complex, same reaction, shared input] LAMTOR1, LAMTOR2, LAMTOR3, LAMTOR4, LAMTOR5, MLST8, MTOR, RPTOR, SLC38A9.